An enzyme

[Reaction]
- 3-phospho-D-glyceroyl phosphate = 2,3-bisphospho-D-glycerate

[Reactions in KEGG]
- 3-Phospho-D-glyceroyl phosphate <=> 2,3-Bisphospho-D-glycerate (R01662)

[Substrates]
- 3-phospho-D-glyceroyl phosphate

[Products]
- 2,3-bisphospho-D-glycerate

[Pathways]
- Glycolysis / Gluconeogenesis (map00010)
- Metabolic pathways (map01100)

Name of this enzyme: bisphosphoglycerate mutase
EC 5.4.2.4
Class: Isomerases > Intramolecular transferases > Phosphotransferases (phosphomutases)
Systematic name: 3-phospho-D-glycerate 1,2-phosphomutase
Also called: diphosphoglycerate mutase; glycerate phosphomutase; bisphosphoglycerate synthase; bisphosphoglyceromutase; biphosphoglycerate synthase; diphosphoglyceric mutase; 2,3-diphosphoglycerate mutase; phosphoglyceromutase; 2,3-diphosphoglycerate synthase; DPGM; 2,3-bisphosphoglycerate mutase; BPGM; diphosphoglyceromutase; 2,3-diphosphoglyceromutase

[Comment]
- In the direction shown, this enzyme is phosphorylated by 3-phosphoglyceroyl phosphate, to give phosphoenzyme and 3-phosphoglycerate. The latter is rephosphorylated by the enzyme to yield 2,3-bisphosphoglycerate, but this reaction is slowed by dissociation of 3-phosphoglycerate from the enzyme, which is therefore more active in the presence of added 3-phosphoglycerate. This enzyme also catalyses, slowly, the reaction of EC 5.4.2.11 [phosphoglycerate mutase (2,3-diphosphoglycerate-dependent)] and EC 5.4.2.12 [phosphoglycerate mutase (2,3-diphosphoglycerate-independent)].

[Orthologs]
- bisphosphoglycerate/phosphoglycerate mutase (BPGM, K01837): human BPGM

[History]
- EC 5.4.2.4 created 1961 as EC 2.7.5.4, transferred 1984 to EC 5.4.2.4

[References]
- Ray WJ Jr and Peck EJ Jr. Phosphomutases. In: Boyer PD (ed). The Enzymes. 3rd ed. Vol. 6. 1972. p. 407-477.
- Rose ZB. The purification and properties of diphosphoglycerate mutase from human erythrocytes. J Biol Chem 243:4810-20 (1968) PMID:5687724
- Rose ZB. The enzymology of 2,3-bisphosphoglycerate. Adv Enzymol Relat Areas Mol Biol 51:211-53 (1980) PMID:6255773
